Pathway figure: In Parkinson's patient-derived dopamine neurons, the triplication of Alpha-synuclein locus induces distinctive firing pattern by impeding D2 receptor autoinhibition
Paper: PMC8185945
Candidate Homo sapiens genes, from OCR of the figure and alias matching: MAPK8, DRD2, GNAI1, SRC, RAC1, VAV2, CDC42, MAP3K10, MAPK9, MAPK10, MAPK14, PDPK1, MAP2K7, MAP2K6, PLCG1, JUN, FOS, BDNF, SLC18A2, RASGRF1, RASGRP1, ITPR1, SHC1, MAPK1, MAPKAPK3, MAP2K2, MAPKAPK2, GRB2, SOS1, GAB1, MAP2K1, MAPK3
